MNXR157202: Exchange of TyrCysThr

Reaction: Tyrosyl-Cysteinyl-Threonine (MNXM744963) [side 1] = Tyrosyl-Cysteinyl-Threonine (MNXM744963) [side 2]
Mass and charge balanced. Transport between compartments.

The same reaction in each source database:
- BiGG EX_tyrcysthr_e (Exchange of TyrCysThr): Tyrosyl-Cysteinyl-Threonine [model boundary] = Tyrosyl-Cysteinyl-Threonine [extracellular]
